hoxc13b (ZFIN:ZDB-GENE-000822-5)
Organism: Danio rerio
Type: Gene Ontology causal activity model

Annotated activities:
- hoxc13b acts causally upstream of or within fin regeneration [mutant phenotype: PMID 17437127]